Pathway figure: Pathways of PHB metabolism and fatty acid degradation in M
Paper: Connection between Poly-β-Hydroxybutyrate Biosynthesis and Growth on C1 and C2 Compounds in the Methylotroph Methylobacterium extorquens AM1. Natalia Korotkova, et al. J Bacteriol. 2001 Feb;183(3):1038-1046. PMC94972, F1

Caption: Pathways of PHB metabolism and fatty acid degradation in M. extorquens AM1 and their connection to methylotrophy. Enzymes of the fatty acid degradation pathway: 1, crotonyl-CoA reductase; 2, l-crotonase; 3, NADH-linked acetoacetyl-CoA reductase; 4, d-crotonase. Enzymes of PHB synthesis and degradation: 5, β-ketothiolase; 6, NADPH-linked acetoacetyl-CoA reductase; 7, PHB synthase; 8, PHB depolymerase; 9, β-hydroxybutyrate dehydrogenase; 10, acetoacetate–succinyl-CoA transferase. Dotted lines reflect enzymes not yet known or detected.
